MNXR170797: cyclooctat-9-en-7-ol 5-monooxygenase

Reaction: AH2 (MNXM1105763) + cyclooctat-9-en-7-ol (MNXM728776) + O2 (MNXM735438) = cyclooctat-9-ene-5,7-diol (MNXM148175) + A (MNXM35) + H2O (WATER)
Not balanced or not checked.
Compounds:
- AH2 (MNXM1105763; chebi:17499), H4*, charge 0, SMILES [H][*]([H])([H])[H]
- cyclooctat-9-en-7-ol (MNXM728776; chebi:78352), C20H34O, charge 0, SMILES CC(C)[C@H]1CC[C@]2(C)C[C@@H]3[C@H](C)CC[C@H]3[C@@](C)(O)C/C=C/12
- O2 (MNXM735438; chebi:15379), O2, charge 0, SMILES O=O
- cyclooctat-9-ene-5,7-diol (MNXM148175; chebi:141020), C20H34O2, charge 0, SMILES CC(C)[C@H]1CC[C@]2(C)C[C@H]3[C@@H]([C@H](O)C[C@H]3C)[C@@](C)(O)C/C=C/12
- A (MNXM35; chebi:13193), H4*, charge 0, SMILES [H][*]([H])([H])[H]
- H2O (WATER; mnx:WATER), H2O, charge 0, SMILES [H]O[H]
EC numbers: 1.14.99.61 (cyclooctat-9-en-7-ol 5-monooxygenase)

The same reaction in each source database:
- Rhea 56820: cyclooctat-9-en-7-ol + AH2 + O2 = cyclooctat-9-ene-5,7-diol + A + H2O
